Allophanate (cpd00742) in ModelSEED biochemistry

formula C2H3N2O3, charge -1, mass 103.0; SMILES NC(=O)NC(=O)[O-]; InChIKey AVWRKZWQTYIKIY-UHFFFAOYSA-M

Synonyms: (aminocarbonyl)carbamate; Allophanic acid; Urea-1-carboxylate; allophanic acid; urea-1-carboxylate

KEGG C01010; MetaCyc CPD-578; ChEBI 15832; BiGG allphn

Formed in:
- ATP + Urea + H2CO3 <=> ADP + Phosphate + H+ + Allophanate (rxn00560, EC 6.3.4.6)
- H2O + ATP + CO2 + Urea <=> ADP + Phosphate + 2 H+ + Allophanate (rxn12897, EC 6.3.4.6)
- H+ + urea-1,3-dicarboxylate => CO2 + Allophanate (rxn58749)
Consumed in:
- H2O + 3 H+ + Allophanate => 2 CO2 + 2 NH3 (rxn00002, EC 3.5.1.54)
- NH3 + Allophanate => H2O + Biuret (rxn03849, EC 3.5.1.84)
- H2O + Allophanate => H+ + 2 Carbamate (rxn59833)